1,4-dihydroxy-6,7,8-trimethoxy-2-methylanthraquinone (cpd25770) in ModelSEED biochemistry

formula C18H16O7, charge 0, mass 344.0; SMILES COc1cc2c(O)c3c(c(O)c2c(OC)c1OC)C(=O)C(C)=CC3=O; InChIKey WUYMUEZTWUXWLR-UHFFFAOYSA-N

MetaCyc CPD-9632

Consumed in:
- 1,4-dihydroxy-6,7,8-trimethoxy-2-methylanthraquinone => 1,4,7-trihydroxy-6,8-dimethoxy-2methylanthraquinone (rxn28436)
- 1,4-dihydroxy-6,7,8-trimethoxy-2-methylanthraquinone => 1,4,5-trihydroxy-6,7,8-trimethoxy-2-methylanthraquinone (rxn28437)